NKX2-5
Type: protein
Organism: Homo sapiens
Identifier: P52952
Protein name: Homeobox protein Nkx-2.5

Curated causal relations that act on it:
CSNK2A1 (Casein kinase II subunit alpha) up-regulates the activity of NKX2-5 by phosphorylation at Ser164 (FKQQRYLsAPERDQL).
  Evidence (PMID 9858576; Chlorocebus aethiops, COS cell): Mutational analysis and in vitro kinase assays suggested that this 40-kDa Csx/Nkx2.5 kinase is a catalytic subunit of casein kinase II (CKII) that phosphorylates the serine residue between the first and second helix of the homeodomain. This CKII site is phosphorylated in vivo. CKII-dependent phosphorylation of the homeodomain increased Csx/Nkx2. 5 DNA binding. Serine-to-alanine mutation at the CKII phosphorylation site reduced transcriptional activity when the carboxyl-terminal repressor domain was deleted.

JARID2 (Protein Jumonji) down-regulates the activity of NKX2-5 by binding.
  Evidence (PMID 15542826; Rattus norvegicus, cardiomyocyte cell line): JMJ physically associates with Nkx2.5 and GATA4 in vitro and in vivo as determined by glutathione S-transferase pull-down and immunoprecipitation assays. we show that JMJ represses ANF gene expression by inhibiting transcriptional activities of Nkx2.5 and GATA4.